VRK3: innate immunity interactions
Curated in InnateDB. Organism: Homo sapiens.

- VRK3 interacts with TLR9 (physical association). affinity chromatography technology, PMID 17353931
- ZNF524 interacts with VRK3 (physical association). anti tag coimmunoprecipitation, epithelial cell, embryonic kidney cell line, PMID 26186194